Pathway: tricarboxylic acid cycle
Organism: Ruthia magnifica subsp. Calyptogena magnifica

Class: Carbohydrate metabolism

Sub-pathway: succinate from succinyl-CoA (ligase route)
Step 1 of 1: Succinate--CoA ligase [ADP-forming] subunit beta, gene sucC (Rmag_0146), UniProt A1AVI3, EC 6.2.1.5
  succinyl-CoA + ADP + phosphate => succinate + ATP + CoA [RHEA:17661]
  succinyl-CoA + GDP + phosphate => GTP + succinate + CoA [RHEA:22120]
  Cofactors: Mg(2+)
  Evidence for the pathway: by sequence model
